Nitric Oxide Donors
Mus musculus, Comparative Toxicogenomics Database, MeSH D020030

Interactions in context:
- Dithiothreitol inhibits the reaction [Nitric Oxide Donors inhibits the reaction [[TNF protein co-treated with Galactosamine] results in increased activity of CASP3 protein]] (PMID 9388267)
- [Nitric Oxide Donors results in increased abundance of Nitric Oxide] inhibits the reaction [[TNF protein co-treated with Galactosamine] results in increased activity of CASP3 protein] (PMID 9388267)

Effects on cell and tissue processes:
- botulinum toxin type C inhibits the reaction [Nitric Oxide Donors results in increased apoptotic process], in Cerebellum, Neurons, Cells, Cultured (PMID 9240406)
- Nitric Oxide Donors results in increased apoptotic process, in Cerebellum, Neurons, Cells, Cultured (PMID 9240406)
- Tetanus Toxin inhibits the reaction [Nitric Oxide Donors results in increased apoptotic process], in Cerebellum, Neurons, Cells, Cultured (PMID 9240406)
- botulinum toxin type C inhibits the reaction [Nitric Oxide Donors results in increased monoatomic ion transport], in Cerebellum, Neurons, Cells, Cultured (PMID 9240406)
- Dizocilpine Maleate inhibits the reaction [Nitric Oxide Donors results in increased monoatomic ion transport], in Cerebellum, Neurons, Cells, Cultured (PMID 9240406)
- Magnesium inhibits the reaction [Nitric Oxide Donors results in increased monoatomic ion transport], in Cerebellum, Neurons, Cells, Cultured (PMID 9240406)
- Nitric Oxide Donors results in increased monoatomic ion transport, in Cerebellum, Neurons, Cells, Cultured (PMID 9240406)
- Tetanus Toxin inhibits the reaction [Nitric Oxide Donors results in increased monoatomic ion transport], in Cerebellum, Neurons, Cells, Cultured (PMID 9240406)
